IFIT5: pathway-derived functional interactions
Reactome functional interaction network. Organism: Homo sapiens.

IFIT5 is acted on by [expression control] STAT1, STAT2.